Pathway: phospholipid metabolism
Organism: Bordetella bronchiseptica (strain ATCC BAA-588 / NCTC 13252 / RB50) (Alcaligenes bronchisepticus)

Class: Lipid metabolism

Member: Phosphate acyltransferase, gene plsX (BB3759), UniProt Q7WD19, EC 2.3.1.274
  a fatty acyl-[ACP] + phosphate = an acyl phosphate + holo-[ACP] [RHEA:42292]
  Location: Cytoplasm
  Evidence for the pathway: by sequence model
Member: Glycerol-3-phosphate acyltransferase, gene plsY (BB3021), UniProt Q7WI35, EC 2.3.1.275
  an acyl phosphate + sn-glycerol 3-phosphate = a 1-acyl-sn-glycero-3-phosphate + phosphate [RHEA:34075]
  Location: Cell inner membrane; Multi-pass membrane protein
  Evidence for the pathway: by sequence model
